MNXR117049: alpha-ketoglutaryl-diaminobutyryl-citryl-ethanolamine:alpha-ketoglutarate ligase

Reaction: diphosphate + H(+) + AMP + achromobactin = alpha-ketoglutaryl-diaminobutyryl-citryl-ethanolamine + 2-oxoglutarate + ATP
Mass and charge balanced.
Compounds:
- diphosphate (MNXM11; chebi:33019), HO7P2, charge -3, SMILES [H]OP(=O)([O-])OP(=O)([O-])[O-]
- H(+) (MNXM1; mnx:PROTON), H, charge 1, SMILES [H+]
- AMP (MNXM728294; chebi:456215), C10H12N5O7P, charge -2, SMILES NC1=NC=NC2=C1N=CN2[C@@H]1O[C@H](COP(=O)([O-])[O-])[C@@H](O)[C@H]1O
- achromobactin (MNXM735461; metacycM:CPD-9986), C22H25N3O16, charge -4, SMILES O=C(CC(O)(CC(=O)OCCN1C(=O)CCC1(O)C(=O)[O-])C(=O)[O-])NCCC(C(=O)[O-])N1C(=O)CCC1(O)C(=O)[O-]
- alpha-ketoglutaryl-diaminobutyryl-citryl-ethanolamine (MNXM13286; metacycM:CPD-12579), C17H23N3O12, charge -2, SMILES [NH3+]CCOC(=O)CC(O)(CC(=O)NCCC(C(=O)[O-])N1C(=O)CCC1(O)C(=O)[O-])C(=O)[O-]
- 2-oxoglutarate (MNXM1368744; chebi:16810), C5H4O5, charge -2, SMILES O=C([O-])CCC(=O)C(=O)[O-]
- ATP (MNXM3; chebi:30616), C10H12N5O13P3, charge -4, SMILES NC1=NC=NC2=C1N=CN2[C@@H]1O[C@H](COP(=O)([O-])OP(=O)([O-])OP(=O)([O-])[O-])[C@@H](O)[C@H]1O
EC numbers: 6.3.2

The same reaction in each source database:
- MetaCyc RXN-11613: alpha-ketoglutaryl-diaminobutyryl-citryl-ethanolamine + ATP + 2-oxoglutarate => H+ + achromobactin + AMP + diphosphate
- ModelSEED rxn21991 (alpha-ketoglutaryl-diaminobutyryl-citryl-ethanolamine:alpha-ketoglutarate ligase; RXN-11613.c): ATP + 2-Oxoglutarate + alpha-ketoglutaryl-diaminobutyryl-citryl-ethanolamine = PPi + AMP + 2 H+ + achromobactin
